Hexachlorophene
Oncorhynchus mykiss, Comparative Toxicogenomics Database, MeSH D006582

Effects on cell and tissue processes:
- Hexachlorophene results in increased cell death, in Gills, Cell Line (PMID 30825313)
